cinnamyl-3,4-dihydroxycyanocinnamate
Rattus norvegicus, Comparative Toxicogenomics Database, MeSH C099255

Cinnamyl-3,4-dihydroxycyanocinnamate results in decreased activity of protein:
- Alox15 (PMID 18984061)

Interactions in context:
- cinnamyl-3,4-dihydroxycyanocinnamate inhibits the reaction [[[Oxygen deficiency results in increased activity of ALOX15 protein] which results in increased chemical synthesis of 15-hydroxy-5,8,11,13-eicosatetraenoic acid] which results in decreased expression of KCNA5 mRNA] (PMID 18984061)
